Category: hormone_receptor
Organism: Homo sapiens
Source: CellPhoneDB, receptor class

Members (3):
- CRHR1, GHR, PRLR